Carbonyl reductase [NADPH] 1 (gene CBR1, UniProt Q3SZD7, BMDBP00602)

Organism: Bos taurus
Type: enzyme
EC: 1.1.1.184, 1.1.1.196, 1.1.1.197, 1.1.1.71, 1.1.1.189
General function: Lipid transport and metabolism
Specific function: NADPH-dependent reductase with broad substrate specificity. Catalyzes the reduction of a wide variety of carbonyl compounds including quinones, prostaglandins, menadione, plus various xenobiotics. Catalyzes the reduction of the antitumor anthracyclines doxorubicin and daunorubicin to the cardiotoxic compounds doxorubicinol and daunorubicinol. Can convert prostaglandin E2 to prostaglandin F2-alpha. Can bind glutathione, which explains its higher affinity for glutathione-conjugated substrates. Catalyzes the reduction of S-nitrosoglutathione (By similarity).

Reactions
Prostaglandin E2 + NADPH => Prostaglandin F2a + NADP
Sepiapterin + NADP <= 7,8-Dihydroneopterin + NADPH

Pathways
Arachidonic Acid Metabolism (SMP0087220); Pterine Biosynthesis (SMP0087250)

Associated metabolites
Glutathione; NADP; NADPH; NAD; Prostaglandin F2a; S-Nitrosoglutathione